A human signalling or metabolic network element (an asterisk marks a variant)

Definition:
(NPRL2/3+DEPDC5) -| RRAGA/B/C/D -> mTORC1

Steps:
1. (NPRL2/3+DEPDC5) (NPRL2+NPRL3+DEPDC5) inhibits RRAGA/B/C/D (RRAGA+RRAGB+RRAGC+RRAGD).
2. RRAGA/B/C/D activates mTORC1 (MTOR+RPTOR+AKT1S1+DEPTOR+MLST8+TELO2+TTI1).

Genes:
NPRL2; NPR2 like, GATOR1 complex subunit (GeneID 10641)
NPRL3; NPR3 like, GATOR1 complex subunit (GeneID 8131)
DEPDC5; DEP domain containing 5, GATOR1 subcomplex subunit (GeneID 9681)
RRAGA; Ras related GTP binding A (GeneID 10670)
RRAGB; Ras related GTP binding B (GeneID 10325)
RRAGC; Ras related GTP binding C (GeneID 64121)
RRAGD; Ras related GTP binding D (GeneID 58528)
MTOR; mechanistic target of rapamycin kinase (GeneID 2475)
RPTOR; regulatory associated protein of MTOR complex 1 (GeneID 57521)
AKT1S1; AKT1 substrate 1 (GeneID 84335)
DEPTOR; DEP domain containing MTOR interacting protein (GeneID 64798)
MLST8; MTOR associated protein, LST8 homolog (GeneID 64223)
TELO2; telomere maintenance 2 (GeneID 9894)
TTI1; TELO2 interacting protein 1 (GeneID 9675)

This network is GATOR1-mTORC1 signaling pathway.
KEGG network element N01578, Homo sapiens
Type: Reference

Network maps:
mTOR signaling (nt06522)

Pathways:
mTOR signaling pathway (hsa04150)

References:
Laplante M and Sabatini DM. mTOR signaling at a glance. J Cell Sci 122:3589-94 (2009) doi:10.1242/jcs.051011
Weckhuysen S et al. Involvement of GATOR complex genes in familial focal epilepsies and focal cortical dysplasia. Epilepsia 57:994-1003 (2016) doi:10.1111/epi.13391
Marsan E and Baulac S. Review: Mechanistic target of rapamycin (mTOR) pathway, focal cortical dysplasia and epilepsy. Neuropathol Appl Neurobiol 44:6-17 (2018) doi:10.1111/nan.12463
